A KEGG ortholog group

Reactions catalysed
- 16 ATP + Nitrogen + 8 Reduced ferredoxin + 8 H+ + 16 H2O <=> 16 Orthophosphate + 16 ADP + 8 Oxidized ferredoxin + 2 Ammonia + Hydrogen (R05185)
- Acetylene + Reduced ferredoxin + 2 H+ + ATP + H2O <=> Ethylene + Oxidized ferredoxin + ADP + Orthophosphate (R05496)

Pathways
- Chloroalkane and chloroalkene degradation (map00625)
- Nitrogen metabolism (map00910)
- Metabolic pathways (map01100)
- Microbial metabolism in diverse environments (map01120)
- Nitrogen cycle (map01310)

Modules
- Nitrogen fixation, nitrogen => ammonia (M00175)
- Nitrogen cycle (M01069)

Functional classification
- Enzymes > 1. Oxidoreductases > 1.18  Acting on iron-sulfur proteins as donors > 1.18.6  With dinitrogen as acceptor > 1.18.6.1  nitrogenase

The ortholog described above: nitrogenase molybdenum-iron protein alpha chain
KEGG ortholog K02586
Symbol: nifD
EC: 1.18.6.1

Cross-references
- COG: COG2710
- GO: 0016163

References
- Joerger RD et al. Nucleotide sequence and mutational analysis of the structural genes (anfHDGK) for the second alternative nitrogenase from Azotobacter vinelandii. J Bacteriol 171:1075-86 (1989) PMID:2644222
- Fani R et al. Molecular evolution of nitrogen fixation: the evolutionary history of the nifD, nifK, nifE, and nifN genes. J Mol Evol 51:1-11 (2000) doi:10.1007/s002390010061
